Class: voltage-gated ion channel

Ligands:
1. Endogenous: phosphatidyl (3,5) inositol bisphosphate (activator, activation, non-selective; pEC50 7.3; human; Also activates other TRPMLs; PMID 20802798)
2. MK6-83 (activator, activation; pEC50 7.0; human; PMID 25119295)
3. ML SA1 (activator, activation; pEC50 7.3; human; PMID 22415822)
4. ML-SA5 (activator, activation; pEC50 5.3; human; PMID 32128386)
5. ML1-SA1 (activator; human; PMID 35031603)
6. SF-22 (activator, activation; pEC50 6.3; human; PMID 25119295)
7. SF-51 (activator, activation; pEC50 4.5; human; PMID 22415822)
8. PRU-12 (channel blocker, inhibition; pIC50 6.6; human; PMID 33859333)
9. estradiol 3-methyl ether (channel blocker; pIC50 6.2; human; PMID 33859333)
10. estradiol 3-methyl ether (channel blocker; pIC50 6.7; human; PMID 33859333)
11. PRU-10 (inhibitor, inhibition; pIC50 6.4; human; PMID 33859333)
12. estradiol 3-methyl ether (inhibitor, inhibition; pIC50 6.2; human; PMID 33859333)

Rank order of potency: TRPML1Va: Constitutively active, current potentiated by extracellular acidification (equivalent to intralysosomal acidification) (Human)

Target: TRPML1
Family: Transient Receptor Potential channels (TRP)
Genes: human MCOLN1; mouse Mcoln1; rat Mcoln1